YNCL0040W (SGD:S000006542)
Organism: Saccharomyces cerevisiae S288C
Type: Gene Ontology causal activity model

Annotated activities:
- YNCL0040W acts in translational elongation [curator inference: PMID 9023104]
- YNCL0040W has triplet codon-amino acid adaptor activity [match to sequence model: PMID 9023104]
Other statements:
- YNCL0040W (located in cytosol) [curator inference: PMID 9023104]